Cyanoamino acid metabolism

Organism: Saccharomyces cerevisiae S288C
Source: YMDB

Proteins:
Serine hydroxymethyltransferase, cytosolic (SHM2, YLR058C, P37291); Serine hydroxymethyltransferase, mitochondrial (SHM1, YBR263W, P37292); L-asparaginase 2 (ASP3-1, YLR155C, P11163); L-asparaginase 1 (ASP1, YDR321W, P38986); Probable amidase (AMD2, YDR242W, P22580); Gamma-glutamyltransferase (ECM38, YLR299W, Q05902)

Metabolites:
Glycine; Cyanide; Ammonia; L-Serine; L-Asparagine; L-Tyrosine; gamma-amino-gamma-cyanobutanoic acid; L-Aspartic acid; Carbon dioxide